rpe (ZFIN:ZDB-GENE-030131-6837)
GO-CAM causal activity model. Organism: Danio rerio.

Annotated activities:
- rpe acts causally upstream of or within cilium assembly [mutant phenotype: PMID 27903883]